a 1-acylglycerol + an acyl-CoA = a 1,2-diacylglycerol + CoA
Rhea reaction RHEA:39943

Left side:
- a 1-acylglycerol [1-monoglyceride]: CHEBI:35759; formula C4H7O4R, charge 0; SMILES *C(=O)OCC(O)CO
- an acyl-CoA [acyl-CoA(4−)]: CHEBI:58342; formula C22H31N7O17P3SR, charge -4; SMILES [1*]C(=O)SCCNC(=O)CCNC(=O)[C@H](O)C(C)(C)COP(=O)([O-])OP(=O)([O-])OC[C@H]1O[C@@H](n2cnc3c(N)ncnc32)[C@H](O)[C@@H]1OP(=O)([O-])[O-]
Right side:
- a 1,2-diacylglycerol [1,2-diglyceride]: CHEBI:49172; formula C5H6O5R2, charge 0; SMILES [1*]C(=O)OCC(CO)OC([2*])=O
- CoA [coenzyme A(4−)]: CHEBI:57287; formula C21H32N7O16P3S, charge -4; SMILES CC(C)(COP(=O)([O-])OP(=O)([O-])OC[C@H]1O[C@@H](n2cnc3c(N)ncnc32)[C@H](O)[C@@H]1OP(=O)([O-])[O-])[C@@H](O)C(=O)NCCC(=O)NCCS
Reaction SMILES (left to right): *C(=O)OCC(O)CO.[1*]C(=O)SCCNC(=O)CCNC(=O)[C@H](O)C(C)(C)COP(=O)([O-])OP(=O)([O-])OC[C@H]1O[C@@H](N2C=NC3=C2N=CN=C3N)[C@H](O)[C@@H]1OP(=O)([O-])[O-]>>[1*]C(=O)OCC(CO)OC([2*])=O.CC(C)(COP(=O)([O-])OP(=O)([O-])OC[C@H]1O[C@@H](N2C=NC3=C2N=CN=C3N)[C@H](O)[C@@H]1OP(=O)([O-])[O-])[C@@H](O)C(=O)NCCC(=O)NCCS
Status: approved, chemically balanced.
General form of 11 reaction(s):
- 1-(9Z-octadecenoyl)-glycerol + (9Z)-octadecenoyl-CoA = 1,2-di-(9Z-octadecenoyl)-glycerol + CoA (RHEA:37915)
- 1-decanoylglycerol + (9Z)-octadecenoyl-CoA = 1-decanoyl-2-(9Z-octadecenoyl)-glycerol + CoA (RHEA:38019)
- 1-dodecanoylglycerol + (9Z)-octadecenoyl-CoA = 1-dodecanoyl-2-(9Z-octadecenoyl)-glycerol + CoA (RHEA:38115)
- 1-tetradecanoylglycerol + (9Z)-octadecenoyl-CoA = 1-tetradecanoyl-2-(9Z-octadecenoyl)-glycerol + CoA (RHEA:38119)
- 1-hexadecanoylglycerol + (9Z)-octadecenoyl-CoA = 1-hexadecanoyl-2-(9Z-octadecenoyl)-glycerol + CoA (RHEA:38123)
- 1-octadecanoylglycerol + (9Z)-octadecenoyl-CoA = 1-octadecanoyl-2-(9Z-octadecenoyl)-glycerol + CoA (RHEA:38127)
- 1-(9Z,12Z-octadecadienoyl)-glycerol + (9Z)-octadecenoyl-CoA = 1-(9Z,12Z-octadecadienoyl)-2-(9Z-octadecenoyl)-glycerol + CoA (RHEA:38131)
- 1-(9Z,12Z,15Z-octadecatrienoyl)-glycerol + (9Z)-octadecenoyl-CoA = 1-(9Z,12Z,15Z-octadecatrienoyl)-2-(9Z-octadecenoyl)-glycerol + CoA (RHEA:38135)
- 1-(5Z,8Z,11Z,14Z-eicosatetraenoyl)-glycerol + (9Z)-octadecenoyl-CoA = 1-(5Z,8Z,11Z,14Z-eicosatetraenoyl)-2-(9Z-octadecenoyl)-glycerol + CoA (RHEA:38139)
- a 1-acyl-sn-glycerol + an acyl-CoA = a 1,2-diacyl-sn-glycerol + CoA (RHEA:38463)
- a 1-acylglycerol + hexadecanoyl-CoA = an hexadecanoyl-acylglycerol + CoA (RHEA:65100)

Enzymes curated in Swiss-Prot (12 proteins, 5 organisms):
- Homo sapiens (Human): MOGAT2, 2-acylglycerol O-acyltransferase 2 (Q3SYC2; physiological direction left-to-right; experimental; PMID:12621063); AWAT2, Acyl-CoA wax alcohol acyltransferase 2 (Q6E213; physiological direction left-to-right; experimental; PMID:28420705); MOGAT1, 2-acylglycerol O-acyltransferase 1 (Q96PD6; physiological direction left-to-right; by similarity)
- Mus musculus (Mouse): Awat2, Acyl-CoA wax alcohol acyltransferase 2 (Q6E1M8; physiological direction left-to-right; by similarity); Mogat2, 2-acylglycerol O-acyltransferase 2 (Q80W94; physiological direction left-to-right; experimental; PMID:12621063, PMID:12730219); Mogat1, 2-acylglycerol O-acyltransferase 1 (Q91ZV4; physiological direction left-to-right; experimental; PMID:12077311, PMID:12621063)
- Bos taurus (Bovine): MOGAT1, 2-acylglycerol O-acyltransferase 1 (Q70VZ7; physiological direction left-to-right; by similarity)
- Xenopus laevis (African clawed frog): mogat2-a, 2-acylglycerol O-acyltransferase 2-A (Q2KHS5; physiological direction left-to-right; by similarity); mogat1, 2-acylglycerol O-acyltransferase 1 (Q3KPP4; physiological direction left-to-right; by similarity); mogat2-b, 2-acylglycerol O-acyltransferase 2-B (Q5M7F4; physiological direction left-to-right; by similarity)
- Xenopus tropicalis (Western clawed frog) (Silurana tropicalis): mogat1, 2-acylglycerol O-acyltransferase 1 (Q28C88; physiological direction left-to-right; by similarity); mogat2, 2-acylglycerol O-acyltransferase 2 (Q5M8H5; physiological direction left-to-right; by similarity)

Literature: PMID:12621063, PMID:12730219
